mir210 (ZFIN:ZDB-MIRNAG-041228-8)
GO-CAM causal activity model. Organism: Danio rerio.

Annotated activities:
- mir210 has no recorded molecular function [GO_REF:0000015]
- mir210 acts causally upstream of or within miRNA-mediated post-transcriptional gene silencing [PMID 12624257]
Other statements:
- mir210 has no recorded location [GO_REF:0000015]